Organism: Homo sapiens

Regulation collected from pathway and interaction resources:
1. WNT2 (Protein Wnt-2) acts on [this complex] [CellChatDB, CellPhoneDB, ICELLNET; PMID 19038973, 24032637, 35303793]
2. WNT1 (Proto-oncogene Wnt-1) acts on [this complex] [CellChatDB, CellPhoneDB, Cellinker; PMID 23209147]
3. WNT3 (Proto-oncogene Wnt-3) acts on [this complex] [CellChatDB, CellPhoneDB, Cellinker; PMID 23209147]
4. WNT5B (Protein Wnt-5b) acts on [this complex] [CellPhoneDB, Cellinker; PMID 11029007]
5. WNT7A (Protein Wnt-7a) acts on [this complex] [CellChatDB, CellPhoneDB, ICELLNET; PMID 15705594]
6. WNT7B (Protein Wnt-7b) acts on [this complex] [CellChatDB, CellPhoneDB, HPMR; PMID 15923619]
7. Signalling regulators without a cited paper, each inhibits [this complex]: APCDD1, RNF43, ZNRF3 [CellChatDB-cofactors]
8. Signalling regulators without a cited paper, each activates [this complex]: BAMBI [CellChatDB-cofactors]
9. Signalling regulators without a cited paper, each acts on [this complex]: WNT10A, WNT10B [CellChatDB]; WNT16, WNT2B, WNT3A, WNT4, WNT6, WNT8A, WNT8B, WNT9A, WNT9B [CellChatDB, CellPhoneDB]

Intercellular roles and location: cell surface, cell surface ligand, extracellular, intracellular, plasma membrane, plasma membrane transmembrane, receptor, transmembrane

Target: FZD9+LRP5
Identifier: complex of O00144_O75197